# mRNA N1-methyladenine demethylase
KEGG ortholog K10860
Symbol: ALKBH3, DEPC1
EC: 1.14.11.54

[Functional classification]
  KEGG Orthology (KO) > Brite Hierarchies > Protein families: genetic information processing > DNA repair and recombination proteins
  Enzymes > 1. Oxidoreductases > 1.14  Acting on paired donors, with incorporation or reduction of molecular oxygen > 1.14.11  With 2-oxoglutarate as one donor, and incorporation of one atom of oxygen into each donor > 1.14.11.54  mRNA N1-methyladenine demethylase
  DNA repair and recombination proteins > Eukaryotic type > SSBR (single strand breaks repair) > Direct repair

[Genes in model organisms]
  Homo sapiens (human): ALKBH3
  Mus musculus (house mouse): Alkbh3
  Rattus norvegicus (rat): Alkbh3
  Danio rerio (zebrafish): alkbh3

[Cross-references]
  GO: 0043734 0051747

[References]
  Lee DH et al. Repair of methylation damage in DNA and RNA by mammalian AlkB homologues. J Biol Chem 280:39448-59 (2005) doi:10.1074/jbc.M509881200
